Rv3249c regulon
Mycobacterium tuberculosis H37Rv, Abasy Atlas

Regulator gene: TetR family transcriptional regulator

Activated targets (7):
- ppe36, PPE family protein PPE36: weak evidence
- fdxB, electron transfer protein FdxB: weak evidence
- choD, cholesterol oxidase: weak evidence
- fadD30, long-chain-fatty-acid--AMP ligase FadD30: weak evidence
- bioF2, 8-amino-7-oxononanoate synthase: weak evidence
- PE22, PE family protein PE22: weak evidence
- Rv0097, oxidoreductase: weak evidence

Repressed targets (6):
- Rv0634c, glyoxalase II: weak evidence
- Rv2887, HTH-type transcriptional regulator: weak evidence
- lppZ, lipoprotein LppZ: weak evidence
- Rv1565c, hypothetical protein: weak evidence
- alkB, transmembrane alkane 1-monooxygenase AlkB: weak evidence
- Rv2574, hypothetical protein: weak evidence

Targets with no stated sign (118):
- prpD, methylcitrate dehydratase PrpD: weak evidence
- Rv2886c, resolvase: weak evidence
- qor, quinone reductase: weak evidence
- ppe42, PPE family protein PPE42: weak evidence
- Rv0441c, hypothetical protein: weak evidence
- Rv1865c, short-chain type dehydrogenase: weak evidence
- Rv0328, transcriptional regulator: weak evidence
- Rv0839, hypothetical protein: weak evidence
- Rv3041c, ABC transporter ATP-binding protein: weak evidence
- Rv0634A, hypothetical protein: weak evidence
- oxcA, oxalyl-CoA decarboxylase OxcA: weak evidence
- mpt70, major secreted immunogenic protein Mpt70: weak evidence
- Rv2644c, hypothetical protein: weak evidence
- Rv0887c, hypothetical protein: weak evidence
- leuB, 3-isopropylmalate dehydrogenase: weak evidence
- Rv1339, hypothetical protein: weak evidence
- fas, fatty acid synthase: weak evidence
- otsA, trehalose-phosphate synthase: weak evidence
- pimF, glycosyltransferase: weak evidence
- pimE, polyprenol-phosphate-mannose-dependent alpha-(1-2)-phosphatidylinositol pentamannoside mannosyltransferase: weak evidence
- Rv1936, monooxygenase: weak evidence
- atpF, ATP synthase subunit B: weak evidence
- Rv0688, ferredoxin reductase: weak evidence
- Rv0039c, transmembrane protein: weak evidence
- Rv3660c, hypothetical protein: weak evidence
- Rv1727, hypothetical protein: weak evidence
- Rv2891, hypothetical protein: weak evidence
- nuoF, NADH-quinone oxidoreductase subunit F: weak evidence
- nuoG, NADH-quinone oxidoreductase subunit G: weak evidence
- Rv2100, hypothetical protein: weak evidence
- rpfD, resuscitation-promoting factor RpfD: weak evidence
- ggtA, bifunctional cephalosporin acylase/gamma-glutamyltranspeptidase: weak evidence
- ppe24, PPE family protein PPE24: weak evidence
- prpR, transcriptional regulator: weak evidence
- Rv0057, hypothetical protein: weak evidence
- ltp4, lipid transfer protein: weak evidence
- dhmA2, haloalkane dehalogenase: weak evidence
- espL, ESX-1 secretion-associated protein EspL: weak evidence
- Rv1989c, hypothetical protein: weak evidence
- icl, isocitrate lyase: weak evidence
- nrdI, NrdI protein: weak evidence
- rbfA, ribosome-binding factor RbfA: weak evidence
- Rv3127, hypothetical protein: weak evidence
- glbO, hemoglobin GlbO: weak evidence
- metE, 5-methyltetrahydropteroyltriglutamate-- homocysteine methyltransferase: weak evidence
- Rv1505c, hypothetical protein: weak evidence
- mce1D, Mce family protein Mce1D: weak evidence
- Rv2556c, hypothetical protein: weak evidence
- cyp135A1, cytochrome P450 Cyp135A1: weak evidence
- Rv3333c, proline-rich protein: weak evidence
- mmr, multidrug resistance protein Mmr: weak evidence
- rpoB, DNA-directed RNA polymerase subunit beta: weak evidence
- Rv1590, hypothetical protein: weak evidence
- Rv3645, transmembrane protein: weak evidence
- ribF, bifunctional riboflavin kinase /FMN adenylyltransferase: weak evidence
- Rv0299, toxin: weak evidence
- kasA, 3-oxoacyl-ACP synthase 1: weak evidence
- vapC24, ribonuclease VapC24: weak evidence
- mhpE, 4-hydroxy-2-oxovalerate aldolase MhpE: weak evidence
- Rv0454: weak evidence
- gltB, glutamate synthase large subunit: weak evidence
- PPE55, PPE family protein PPE55: weak evidence
- sseC1, hypothetical protein: weak evidence
- moaX, MoaD-MoaE fusion protein MoaX: weak evidence
- mmpR5, hypothetical protein: weak evidence
- Rv0095c, hypothetical protein: weak evidence
- Rv3073c, hypothetical protein: weak evidence
- sppA, protease IV SppA: weak evidence
- Rv0348, transcriptional regulator: weak evidence
- yrbE4A, integral membrane protein: weak evidence
- Rv1117, hypothetical protein: weak evidence
- Rv1503c, pseudo: weak evidence
- Rv3661, hypothetical protein: weak evidence
- Rv0161, oxidoreductase: weak evidence
- esxL, ESAT-6 like protein EsxL: weak evidence
- hup, DNA-binding protein HU: weak evidence
- Rv3531c, hypothetical protein: weak evidence
- cinA, protein CinA: weak evidence
- lgt, prolipoprotein diacylglyceryl transferase: weak evidence
- Rv2557, hypothetical protein: weak evidence
- rplO, 50S ribosomal protein L15: weak evidence
- vapB24, antitoxin VapB24: weak evidence
- moaB2, pterin-4-alpha-carbinolamine dehydratase: weak evidence
- wbbL, N-acetylglucosaminyl-diphospho-decaprenol L-rhamnosyltransferase: weak evidence
- ethA, monooxygenase EthA: weak evidence
- Rv0514, transmembrane protein: weak evidence
- Rv1760, diacylglycerol acyltransferase: weak evidence
- metB, cystathionine gamma-synthase: weak evidence
- ethR, HTH-type transcriptional repressor EthR: weak evidence
- Rv1990c, transcriptional regulator: weak evidence
- papA3, acyltransferase PapA: weak evidence
- Rv3126c, hypothetical protein: weak evidence
- Rv3440c, hypothetical protein: weak evidence
- Rv2787, alanine-rich protein: weak evidence
- Rv1834, hydrolase: weak evidence
- ybeY, endoribonuclease: weak evidence
- Rv3691, hypothetical protein: weak evidence
- hpt, hypoxanthine-guanine phosphoribosyltransferase: weak evidence
- adhC, NADP-dependent alcohol dehydrogenase: weak evidence
- gatC, glutamyl-tRNA(GLN) amidotransferase subunit C: weak evidence
- gyrA, DNA gyrase subunit A: weak evidence
- opcA, OXPP cycle protein OpcA: weak evidence
- ppe61, PPE family protein PPE61: weak evidence
- Rv2468c, hypothetical protein: weak evidence
- mmpL10, transmembrane transport protein MmpL10: weak evidence
- serB2, phosphoserine phosphatase SerB: weak evidence
- whiB7, transcriptional regulator WhiB7: weak evidence
- Rv2346c, ESAT-6 like protein EsxO: weak evidence
- Rv3179, hypothetical protein: weak evidence
- Rv3521, hypothetical protein: weak evidence
- rimM, 16S rRNA processing protein RimM: weak evidence
- Rv1194c, hypothetical protein: weak evidence
- Rv1158c, hypothetical protein: weak evidence
- Rv3680, anion transporter ATPase: weak evidence
- mrp, Mrp-like protein: weak evidence
- moeA1, molybdopterin molybdenumtransferase 1: weak evidence
- fusA, elongation factor G: weak evidence
- PE17, PE family protein PE17: weak evidence
